Caption: 10 statistically significant subpathways are found in the infant and adult individuals dataset. 6 subpathways are enriched in the infant subjects (Fig. 4a-4f), and 4 subpathways are enriched in the adult subjects (Fig. 4g-4j). pabund and pstruct significance values are shown above each pathway. p values for each reaction are shown with the KEGG reaction number.
Paper: MetaPath: identifying differentially abundant metabolic pathways in metagenomic datasets. Bo Liu, et al. BMC Proc. 2011;5(Suppl 2):S9-S9. PMC3090767, F6
Pathway figure: 10 statistically significant subpathways are found in the infant and adult individuals dataset
